aluminum nitrate
Mus musculus, Comparative Toxicogenomics Database, MeSH C050609

Aluminum nitrate results in decreased expression of mRNA:
- Cat, Sod1, Sod2 (PMID 18096288)

Aluminum nitrate results in increased expression of mRNA:
- Gpx1, Tnf (PMID 18096288)

Interactions in context:
- Silicic Acid inhibits the reaction [aluminum nitrate results in decreased expression of CAT mRNA] (PMID 18096288)
- Silicic Acid inhibits the reaction [aluminum nitrate results in increased expression of GPX1 mRNA] (PMID 18096288)
- Silicic Acid inhibits the reaction [aluminum nitrate results in decreased expression of SOD1 mRNA] (PMID 18096288)
- Silicic Acid inhibits the reaction [aluminum nitrate results in decreased expression of SOD2 mRNA] (PMID 18096288)
- Silicic Acid inhibits the reaction [aluminum nitrate results in increased expression of TNF mRNA] (PMID 18096288)
